# 5-Hydroxypyrrole-2-carboxylate
KEGG compound C19721

Reactions:
* Pyrrole-2-carboxylate + NADH + H+ + Oxygen <=> 5-Hydroxypyrrole-2-carboxylate + NAD+ + H2O (R09586, EC 1.14.13.130)
